Aquaporin-3 (gene AQP3, UniProt Q92482, HMDBP02583, locus 9p13); also called AQP-3, Aquaglyceroporin-3

Organism: Homo sapiens
Type: enzyme
Location: Multi-pass membrane protein; Basolateral cell membrane
General function: Involved in transporter activity
Specific function: Water channel required to promote glycerol permeability and water transport across cell membranes. Acts as a glycerol transporter in skin and plays an important role in regulating SC (stratum corneum) and epidermal glycerol content. Involved in skin hydration, wound healing, and tumorigenesis. Provides kidney medullary collecting duct with high permeability to water, thereby permitting water to move in the direction of an osmotic gradient. Slightly permeable to urea and may function as a water and urea exit mechanism in antidiuresis in collecting duct cells. It may play an important role in gastrointestinal tract water transport and in glycerol metabolism
Domains: MIP (PF00230)

Associated metabolites:
Water

Pathways:
Amiloride Action Pathway (SMP00133); Bendroflumethiazide Action Pathway (SMP00090); Blue diaper syndrome (SMP00583); Bumetanide Action Pathway (SMP00088); Chlorothiazide Action Pathway (SMP00078); Chlorthalidone Action Pathway (SMP00122); Cyclothiazide Action Pathway (SMP00103); Cystinuria (SMP00723); Eplerenone Action Pathway (SMP00135); Ethacrynic Acid Action Pathway (SMP00097); Furosemide Action Pathway (SMP00115); Glucose Transporter Defect (SGLT2) (SMP00184); Hartnup Disorder (SMP00189); Hydrochlorothiazide Action Pathway (SMP00100); Hydroflumethiazide Action Pathway (SMP00108); Iminoglycinuria (SMP00193); Indapamide Action Pathway (SMP00110); Kidney Function (SMP00483); Lysinuric Protein Intolerance (SMP00197); Lysinuric protein intolerance (LPI) (SMP00585); Methyclothiazide Action Pathway (SMP00081); Metolazone Action Pathway (SMP00105); Polythiazide Action Pathway (SMP00080); Quinethazone Action Pathway (SMP00091); Spironolactone Action Pathway (SMP00134); Torsemide Action Pathway (SMP00118); Triamterene Action Pathway (SMP00132); Trichlormethiazide Action Pathway (SMP00121)

Gene Ontology:
Component: integral to membrane; membrane; membrane part; intrinsic to membrane; cell part
Function: transporter activity
Process: transmembrane transport; transport; establishment of localization

References:
PMID 14702039, PMID 15489334, PMID 15164053, PMID 7558005, PMID 12239222, PMID 18495115